a 1-acylglycerol + a 1,2-diacylglycerol = a triacylglycerol + glycerol
Rhea reaction RHEA:44436

Left side:
- a 1-acylglycerol [1-monoglyceride]: CHEBI:35759; formula C4H7O4R, charge 0; SMILES *C(=O)OCC(O)CO
- a 1,2-diacylglycerol [1,2-diglyceride]: CHEBI:49172; formula C5H6O5R2, charge 0; SMILES [1*]C(=O)OCC(CO)OC([2*])=O
Right side:
- a triacylglycerol [triglyceride]: CHEBI:17855; formula C6H5O6R3, charge 0; SMILES [1*]C(=O)OCC(COC([3*])=O)OC([2*])=O
- glycerol: CHEBI:17754; formula C3H8O3, charge 0; SMILES OCC(O)CO
Reaction SMILES (left to right): *C(=O)OCC(O)CO.[1*]C(=O)OCC(CO)OC([2*])=O>>[1*]C(=O)OCC(COC([3*])=O)OC([2*])=O.OCC(O)CO
Status: approved, chemically balanced.
General form of 2 reaction(s):
- 1-(9Z-octadecenoyl)-glycerol + 1,2-di-(9Z-octadecenoyl)-glycerol = 1,2,3-tri-(9Z-octadecenoyl)-glycerol + glycerol (RHEA:38327)
- a 1-acyl-sn-glycerol + a 1,2-diacyl-sn-glycerol = a triacyl-sn-glycerol + glycerol (RHEA:39855)

Enzymes curated in Swiss-Prot (7 proteins, 4 organisms):
- Homo sapiens (Human): PNPLA4, Patatin-like phospholipase domain-containing protein 4 (P41247; physiological direction left-to-right; experimental; PMID:15364929); PNPLA2, Patatin-like phospholipase domain-containing protein 2 (Q96AD5; physiological direction left-to-right; experimental; PMID:15364929); PNPLA3, 1-acylglycerol-3-phosphate O-acyltransferase PNPLA3 (Q9NST1; experimental; PMID:15364929)
- Bos taurus (Bovine): PNPLA2, Patatin-like phospholipase domain-containing protein 2 (Q2KI18; physiological direction left-to-right; by similarity)
- Mus musculus (Mouse): Pnpla2, Patatin-like phospholipase domain-containing protein 2 (Q8BJ56; physiological direction left-to-right; by similarity); Pnpla3, 1-acylglycerol-3-phosphate O-acyltransferase Pnpla3 (Q91WW7; by similarity)
- Rattus norvegicus (Rat): Pnpla2, Patatin-like phospholipase domain-containing protein 2 (P0C548; physiological direction left-to-right; by similarity)

Literature: PMID:15364929
